c16:0) in Acinetobacter baumannii ATCC 19606 = CIP 70.34 = JCM 6841
Subsystem of Curated model of A. baumannii ATCC 19606 (BioModels MODEL2406250008), a genome-scale metabolic model of Acinetobacter baumannii ATCC 19606 = CIP 70.34 = JCM 6841. It holds 2 reactions and 32 genes.

1. synthesis of hexadecanoyl-[acyl-carrier protein], EC 1.1.1.100, 1.3.1.9, 2.3.1.41, 2.3.1.180, 4.2.1.-
   Acetyl-[acyl-carrier protein] + 7 Malonyl-[acyl-carrier protein] + 14 NADPH → 14 NADP+ + Hexadecanoyl-[acp] + 7 CO2 + 7 Acyl-carrier protein  (cytoplasm)
   Genes: PROKKA_03462 and PROKKA_00604 and (PROKKA_03267 or PROKKA_02588 or PROKKA_02772 or PROKKA_00377) and PROKKA_00091 and PROKKA_02657

2. oxidation of hexadecanoic acid, EC 6.2.1.3, 1.3.99.-, 1.3.99.3, 1.3.99.13, 4.2.1.17, 1.1.1.35, 2.3.1.16, 2.3.1.9, 1.3.99.7
   Hexadecanoic acid + 8 CoA + 7 FAD + 7 NAD+ + ATP → 8 Acetyl-CoA + 7 FADH2 + 7 NADH + AMP + Diphosphate  (cytoplasm)
   Genes: PROKKA_00477 and (PROKKA_03590 or PROKKA_02492 or PROKKA_00821) and PROKKA_02218 and (PROKKA_03336 or PROKKA_00914) and (PROKKA_02348 or PROKKA_01590 or PROKKA_03335) and (PROKKA_00996 or PROKKA_00568 or PROKKA_03338 or PROKKA_03672 or PROKKA_03728 or PROKKA_03089 or PROKKA_01638 or PROKKA_02023 or PROKKA_03742 or PROKKA_03721 or PROKKA_03671 or PROKKA_00204 or PROKKA_00821 or PROKKA_00997) and PROKKA_00822

Genes: PROKKA_03462, PROKKA_00604, PROKKA_03267, PROKKA_02588, PROKKA_02772, PROKKA_00377, PROKKA_00091, PROKKA_02657, PROKKA_00477, PROKKA_03590, PROKKA_02492, PROKKA_00821, PROKKA_02218, PROKKA_03336, PROKKA_00914, PROKKA_02348, PROKKA_01590, PROKKA_03335, PROKKA_00996, PROKKA_00568, PROKKA_03338, PROKKA_03672, PROKKA_03728, PROKKA_03089, PROKKA_01638, PROKKA_02023, PROKKA_03742, PROKKA_03721, PROKKA_03671, PROKKA_00204, PROKKA_00997, PROKKA_00822